Tetrahydrofolate interconversion in Christiangramia forsetii (strain DSM 17595 / CGMCC 1.15422 / KT0803) (Gramella forsetii)

Class: One-carbon metabolism

Member: Bifunctional protein FolD, gene folD (GFO_2795), UniProt A0M554, EC 1.5.1.5, 3.5.4.9
  (6R)-5,10-methylene-5,6,7,8-tetrahydrofolate + NADP(+) = (6R)-5,10-methenyltetrahydrofolate + NADPH [RHEA:22812]
  (6R)-5,10-methenyltetrahydrofolate + H2O = (6R)-10-formyltetrahydrofolate + H(+) [RHEA:23700]
  Evidence for the pathway: by sequence model
Member: Serine hydroxymethyltransferase, gene glyA (GFO_2262), UniProt A0M3N2, EC 2.1.2.1
  (6R)-5,10-methylene-5,6,7,8-tetrahydrofolate + glycine + H2O = (6S)-5,6,7,8-tetrahydrofolate + L-serine [RHEA:15481]
  Cofactors: pyridoxal 5'-phosphate
  Location: Cytoplasm
  Function: Catalyzes the reversible interconversion of serine and glycine with tetrahydrofolate (THF) serving as the one-carbon carrier. This reaction serves as the major source of one-carbon groups required for the biosynthesis of purines, thymidylate, methionine, and other important biomolecules. Also exhibits THF-independent aldolase activity toward beta-hydroxyamino acids, producing glycine and aldehydes, via a retro-aldol mechanism.
  Evidence for the pathway: by sequence model
